18-hydroxy candicinolide (cpd33802) in ModelSEED biochemistry

formula C53H75NO13, charge 0, mass 934.174; SMILES CC1C=CC=CC=CC=CC=CC=CC=CC(O)CC2OC(O)(CC(O)CC(O)CCCC(=O)CCCC(=O)CC(=O)OC1C(C)CC(C)C(O)CC(=O)c1ccc(N)cc1)CC(O)C2CO; InChIKey SNTZHUBNBOWDSY-YERMFOBOSA-N

MetaCyc CPD-17208

Formed in:
- O2 + 2 H+ + 2 Reduced-ferredoxins + candicinolide <=> H2O + 2 Oxidized-ferredoxins + 18-hydroxy candicinolide (rxn40850)
Consumed in:
- O2 + 2 H+ + 2 Reduced-ferredoxins + 18-hydroxy candicinolide <=> 2 H2O + 2 Oxidized-ferredoxins + 18-oxo candicinolide (rxn47217)